Pathway figure: Biochemical substances
Paper: Targeting skeletal interoception: a novel mechanistic insight into intervertebral disc degeneration and pain management. Houcheng Zhu, et al. J Orthop Surg Res. 2025;20(NA). PMC11823264, F3
Possible Homo sapiens genes, matched automatically to the figure's text: PTGER4, TNF, IL1A, IL1B, NFKB1, MMP3, IL6, CXCL8, VEGFA, VEGFB, VEGFC, VEGFD, PGF, TGFB1, TGFB2, TGFB3, NGF

Caption: Biochemical substances. The imbalance between ECM degradation and synthesis is driven by a dynamic regulatory imbalance between MMP-3 and TIMP-1 and TIMP-2. Disc cells secrete transforming growth factor β (TGF-β), which not only promotes ECM production (including proteoglycans and collagen) but also further promotes nerve and blood vessel formation by stimulating NGF production. In addition, semaphorin 3 A secreted by neurons competitively inhibits the binding of vascular endothelial growth factor (VEGF) to nerve ciliary proteins, inhibits the growth of certain neuronal axons, induces growth cone disintegration, promotes osteoblast production and inhibits bone loss. During disc degeneration, disc cells also release a variety of proinflammatory factors, including TNF-α, IL-1β, IL-6, IL-8 and PGE2, which collectively inhibit proteoglycan and collagen synthesis and exacerbate inflammation by activating the NF-κB pathway, which further stimulates the secretion of inflammatory factors such as IL-1β and TNF-α, forming a positive feedback loop. The activation of NF-κB further stimulates the secretion of inflammatory factors such as IL-1β and TNF-α, forming a positive feedback loop while inducing the expression of MMP-3 and accelerating ECM degradation. Inflammatory factors also activate dorsal root ganglion (DRG) neurons, triggering sensory nerve hypersensitivity and increasing the experience of pain. In particular, high concentrations of PGE2 can increase norepinephrine (NE) secretion by acting on sensory EP4 receptors, which further promotes osteoblast activity to maintain bone homeostasis. This complex regulatory network reveals the mechanism of interaction between disc degeneration, pain, and bone metabolism
